2,3-dihydroxybenzoate biosynthesis

Organism: Escherichia coli K-12 MG1655
Source: EcoCyc 27.1

Reaction steps:
1. chorismate <=> isochorismate (EC 5.4.4.2; ISOCHORSYN-RXN)
   enzyme: isochorismate synthase, encoded by entC (b0593); cofactors: Mg2+; Km chorismate 7 µM, isochorismate 5 µM, chorismate 14 µM; kcat chorismate 0.67 /s, chorismate 2.88 /s, isochorismate 1.8 /s; evidence: experimental, PMID 2536681, 4928016, 2684979, 2139795, 20079748. Note: The equilibrium constant for the reaction is 0.56, lying towards the side of chorismate [PMID 2139795].
   enzyme: isochorismate synthase, encoded by menF (b2265); cofactors: Mg2+; inhibited by 2-mercaptoethanol, N-ethylmaleimide, L-dithiothreitol; Km chorismate 166.9 µM, chorismate 192 µM, chorismate 195 µM, isochorismate 119 µM; kcat chorismate 0.35 /s, chorismate 1.33 /s; evidence: experimental, PMID 8764478, 9150206, 9795253, 17240978
2. H2O + isochorismate => pyruvate + (2S,3S)-2,3-dihydroxy-2,3-dihydrobenzoate (EC 3.3.2.1; ISOCHORMAT-RXN)
   enzyme: isochorismatase, encoded by entB (b0595); Km isochorismate 14.7 µM; evidence: experimental, PMID 2139796. Note: Isochorismatase activity was assayed with either a coupled assay using lactate dehydrogenase, or a coupled assay using 2,3-dihydro-2,3-dihycroxybenzoate dehydrogenase [PMID 2139796].
3. NAD+ + (2S,3S)-2,3-dihydroxy-2,3-dihydrobenzoate => H+ + NADH + 2,3-dihydroxybenzoate (EC 1.3.1.28; DHBDEHYD-RXN)
   enzyme: 2,3-dihydro-2,3-dihydroxybenzoate dehydrogenase, encoded by entA (b0596); Km NAD+ 2370 µM, (2S,3S)-2,3-dihydroxy-2,3-dihydrobenzoate 300 µM; kcat NAD+ 1.225 /s, (2S,3S)-2,3-dihydroxy-2,3-dihydrobenzoate 92.5 /s; evidence: experimental, PMID 4928016, 2521622, 2684979, 2144454, 25301558

Genes (4): entC, menF, entB, entA

Identifier: PWY-5901
Pathway class: Aromatic Compounds Biosynthesis
Part of: enterobactin biosynthesis
Linked pathways: 2,3-dihydroxybenzoate -> enterobactin biosynthesis; chorismate -> chorismate biosynthesis I
Evidence: experimental
References: PMID 4928016

Summary:
General Background

Iron is an essential trace element. In the presence of oxygen, ferrous iron (Fe2+) is oxidized to ferric iron (Fe3+) which forms insoluble compounds that are not available to bacteria. As a result, the level of physiologically available iron can drop to low levels and become growth-limiting. To survive, many bacteria evolved specialized transport systems for low molecular weight iron chelating compounds called siderophores which form complexes with Fe3+. Amino acid conjugates of 2,3-dihydroxybenzoate make up a major class of siderophores, including enterobactin, bacillibactin and 2,3-dihydroxybenzoylglycine.

E. coli produces only one siderophore, enterobactin which is a cyclic triester of 2,3-dihydroxybenzoylserine. It is transported by the ferric enterobactin outer membrane transporter which imports Fe3+ chelated to enterobactin into the cell. Enterobactin biosynthesis in unnecessary under anaerobic conditions when iron is in the soluble Fe2+ form.

About This Pathway

As indicated in the first the pathway link, 2,3-dihydroxybenzoate is synthesized from chorismate via isochorismate and 2,3-dihydroxy-2,3-dihydrobenzoate. Chorismate is a key intermediate and branch point in the biosynthesis of many aromatic compounds. As shown in the second pathway link, three molecules of 2,3-dihydroxybenzoate are combined with three molecules of L-serine by the enterobactin synthase to form enterobactin. Isochorismate is both a precursor of enterobactin via isochorismate synthase EntC, and a precursor of menaquinol-8 via isochorismate synthase MenF. Menaquinol-8 is required under anaerobic conditions (see pathway 2-carboxy-1,4-naphthoquinol biosynthesis and subsequent pathway links).

The biosynthesis of 2,3-dihydroxybenzoate from chorismate is catalyzed by three enzymes EntC, EntB, and EntA. EntC catalyzes the conversion of chorismate to isochorismate. The N-terminal isochorismate lyase domain of EntB hydrolyzes the pyruvate group of isochorismate to produce 2,3-dihydro-2,3-dihydroxybenzoate. The conversion of this latter compound to 2,3-dihydroxybenzoate is catalyzed by the EntA dehydrogenase.

Gene ryhB encodes a small RNA that promotes enterobactin biosynthesis via posttranscriptional mechanisms. It is required for normal expression of the entCEBAH transcription unit, and it also represses translation of the cysE encoded serine acetyltransferase thereby allowing L-serine to be used in enterobactin biosynthesis [PMID 20696910].

Review: Yamashita, S. and S.K. Buchanan (2010) "Solute and Ion Transport: Outer Membrane Pores and Receptors" EcoSal 3.3.1
